2,4-Dichlorophenoxyacetic Acid
Xenopus laevis, Comparative Toxicogenomics Database, MeSH D015084

2,4-Dichlorophenoxyacetic Acid results in increased phosphorylation of protein:
- MAPK1 (PMID 14694440)

Interactions in context:
- 2,4-Dichlorophenoxyacetic Acid inhibits the reaction [Progesterone results in increased metabolism of CCNB1 mRNA] (PMID 14694440)
- 2,4-Dichlorophenoxyacetic Acid inhibits the reaction [Progesterone results in increased expression of MOS protein] (PMID 14694440, 17055699)
- 2,4-Dichlorophenoxyacetic Acid inhibits the reaction [Progesterone results in increased metabolism of MOS mRNA] (PMID 17055699)
